EC 1.6.2.6: leghemoglobin reductase

Reaction catalysed:
- 2 Fe(III)-[leghemoglobin] + NADPH = 2 Fe(II)-[leghemoglobin] + NADP(+) + H(+)
- 2 Fe(III)-[leghemoglobin] + NADH = 2 Fe(II)-[leghemoglobin] + NAD(+) + H(+)
Class: Oxidoreductases (EC 1.-.-.-) > Acting on NADH or NADPH (EC 1.6.-.-) > With a heme protein as acceptor (EC 1.6.2.-)
Rhea reactions: 2 Fe(III)-[leghemoglobin] + NADPH = 2 Fe(II)-[leghemoglobin] + NADP(+) + H(+) (RHEA:16157); 2 Fe(III)-[leghemoglobin] + NADH = 2 Fe(II)-[leghemoglobin] + NAD(+) + H(+) (RHEA:16161)
Cofactors recorded on its proteins: FAD (2)

Swiss-Prot proteins (2 in 2 organisms):
- Glycine max (Soybean) (Glycine hispida): FLBR (Q41219)
- Vigna unguiculata (Cowpea): FLBR (Q9SPB1)
